VEGF binding to VEGFR2 on endothelial cells activates its Tyr kinase activity and results in autophosphorylation of the receptor at several cytoplasmic sites
Molecular Regulation of Tumor Angiogenesis and Perfusion via Redox Signaling. Thomas W. Miller, et al. Chem Rev. ;109(7):3099-3124. PMC2801866, Figure 1

VEGF binding to VEGFR2 on endothelial cells activates its Tyr kinase activity and results in autophosphorylation of the receptor at several cytoplasmic sites. The phosphorylated Tyr serve as docking sites for specific signaling molecules. Phosphatidyinositol 3-kinase (PI3K) is recruited at phosphorylated Tyr801, increasing inositol 1,4,5-triphosphate (IP3) formation, which in turn activates 3-phosphoinositide-dependent protein kinase-1 (PDK1) to phosphorylate and activate Akt, which phosphorylates human eNOS at Ser117712,13. This phosphorylation activates eNOS and decreases its calcium dependence. VEGFR2 phosphorylation at Tyr951 recruits TSAd and Src, which phosphorylates heat shock protein 90 (Hsp90) at Tyr, which induces Hsp90 binding to eNOS and activation of NO synthesis , and phosphorylates eNOS at Tyr, which is also required for eNOS activation . Phosphorylation of VEGFR2 at Tyr1175 recruits phospholipase-Cγ (PLCγ), which mobilizes intracellular Ca2+ and thereby further activates eNOS in a calmodulin (CaM)-dependent manner. PLCγ also increases AMP kinase (AMPK)-mediated eNOS phosphorylation at Ser117788. NO produced by eNOS binds to the heme on soluble guanylate cyclase (sGC) to stimulate cGMP synthesis. cGMP in turn activates cGMP-dependent protein kinase (cGK-I) and cGMP-gated channels to regulate downstream targets that increase endothelial cell proliferation, migration, survival, and permeability. cGMP also binds to and regulates several phosphodiesterases that terminate that cGMP signal or mediate cross talk with cAMP signaling by hydrolyzing that second messenger. Additional parallel signaling through Src, Akt, and the protein kinase C-mitogen-activated protein kinase pathway (PKC-Raf1-MEK-ERK) synergizes with NO/cGMP signaling to support each of these endothelial cell responses.

Candidate Homo sapiens genes, from OCR of the figure and alias matching: SHB, RAF1, SRC, PDK1
